MNXR195604: Uracil permease

Reaction: PMF [side 1] + Uracil [side 1] = PMF [side 2] + Uracil [side 2]
Mass and charge balanced. Transport between compartments.
Compounds:
- PMF (MNXM01; mnx:PMF), H, charge 1, SMILES [H+]
- Uracil (MNXM1368457; seedM:cpd00092), C4H4N2O2, charge 0, SMILES O=C1CC=NC(=O)N1
EC numbers: 2.A.40.-.-

The same reaction in each source database:
- ModelSEED rxn05197 (Uracil permease; FUR4; TRANS-RXN-132.cp; Uracil ion-coupled transport; uracil permease; uracil transport in via proton symport; uracil transport in via proton symport, reversible; uracil transport in/out via proton symport; uracil:proton symport; uraciltransportinviaprotonsymport): H+ [outside] + Uracil [outside] = H+ [inside] + Uracil [inside]
- ModelSEED rxn09365 (TRANS-RXN-132.cp; Uracil ion-coupled transport; Uracil permease; uracil permease; uracil transport in via proton symport; uracil transport in via proton symport, reversible; uracil transport in/out via proton symport; uracil:proton symport; uraciltransportinviaprotonsymport): H+ [outside] + Uracil [outside] = H+ [inside] + Uracil [inside]
